Post-translational modifications of CDK5 and their biological roles in cancer
Post-translational modifications of CDK5 and their biological roles in cancer. Gui-Bin Gao, et al. Mol Biomed. 2021 Dec;2:22. PMC8607427, F2

The mechanism of CDK5 activation. The expression of p35 can be transcriptionally regulated by upstream regulators N-Myc, Menin, EGR1 and miR-505. Myristoylation on Gly2 of p35 determines its affinity to cell membrane, which signals for proteasomal degradation. Activated CDK5 phosphorylates p35 on Ser8 to sustain its cytoplasmic localization. When the cell faces with the death signal, the N-methyl-D-aspartate (NMDA) receptor on the cell membrane can be activated, enhancing the uptake of calcium for calpain activation. Calpain has proteolytic activity to cleave p35 into p25 fragment, a more stable protein than p35. This cleavage leads to the translocation of CDK5/p25 complex into the nucleus and prolongs the activation time of CDK5, which induces the pathological signal pathway of cell death

Candidate Homo sapiens genes, from OCR of the figure and alias matching: MYCN, EGR1, CDK5
